SynGO synapse annotation of Htr4
GO-CAM causal activity model. Organism: Mus musculus.
Rationale: Figure 3: 5-HT4R activation increases cofilin phosphorylation and induces spine maturation in hippocampal neurons. Figure 4: 5-HT4R activation boosts the RhoA activity and accumulation of F-actin within individual spines. Figure 5: 5-HT4R/RhoA signaling mediates dendritic spine maturation in the hippocampal tissue.. Experimental description: M&M: "Hippocampal cultures were prepared from C57BL6/J mice and from the B6;129SvEv-Htr4 mice (WT+/+, KO-/-)"

Annotated activities:
1. activity of Htr4 [PMID 32060357]
   part of: regulation of postsynapse assembly (occurs in glutamatergic synapse (part of hippocampal formation)) [PMID 32060357]

Gene products: Htr4